MNXR121762: (-)-vetispiradiene monooxygenase

Reaction: solavetivol (MNXM1371478) + an oxidized flavin (MNXM729100) + H2O (WATER) = a reduced flavin (MNXM728238) + (-)-vetispiradiene (MNXM730757) + O2 (MNXM735438)
Not balanced or not checked.

The same reaction in each source database:
- MetaCyc RXN-4842 ((-)-vetispiradiene monooxygenase; (-)-vetispiradiene,NADPH:oxygen 2alpha-oxidoreductase; HPO; Hyoscymus muticus premnaspirodiene oxygenase): (-)-vetispiradiene + a reduced [NADPH-hemoprotein reductase] + dioxygen => solavetivol + an oxidized [NADPH-hemoprotein reductase] + H2O
